nickel/cobalt homeostasis protein
KEGG ortholog K23243
Symbol: rcnB

## Functional classification
* KEGG Orthology (KO) > Not Included in Pathway or Brite > Unclassified: signaling and cellular processes > Transport

## Genes in model organisms
* Escherichia coli K-12 MG1655: rcnB

## Cross-references
* COG: COG5455

## References
* Bleriot C et al. RcnB is a periplasmic protein essential for maintaining intracellular Ni and Co concentrations in Escherichia coli. J Bacteriol 193:3785-93 (2011) PMID:21665978
